EC 5.5.1.24: tocopherol cyclase

Reaction catalysed:
- delta-tocopherol = 2-methyl-6-phytyl-1,4-benzene-1,4-diol
- gamma-tocopherol = 2,3-dimethyl-6-phytylbenzene-1,4-diol
- delta-tocotrienol = 6-geranylgeranyl-2-methylbenzene-1,4-diol
- gamma-tocotrienol = 6-geranylgeranyl-2,3-dimethylbenzene-1,4-diol
Comments:
- The enzyme has been described from plants and cyanobacteria.
- It has similar activity with all four listed benzoquinol substrates.
- Involved in the biosynthesis of vitamin E tocopherols and tocotrienols.
Class: Isomerases (EC 5.-.-.-) > Intramolecular lyases (EC 5.5.-.-) > Intramolecular lyases (EC 5.5.1.-)
Rhea reactions: gamma-tocopherol = 2,3-dimethyl-6-phytylbenzene-1,4-diol (RHEA:37983); delta-tocopherol = 2-methyl-6-phytyl-1,4-benzene-1,4-diol (RHEA:37987); delta-tocotrienol = 6-geranylgeranyl-2-methylbenzene-1,4-diol (RHEA:38015); gamma-tocotrienol = 6-geranylgeranyl-2,3-dimethylbenzene-1,4-diol (RHEA:38023)
Pathways recorded on its proteins:
- Cofactor biosynthesis; tocopherol biosynthesis (2)

Swiss-Prot proteins (2 in 2 organisms):
- Arabidopsis thaliana (Mouse-ear cress): VTE1 (Q94FY7)
- Zea mays (Maize): SXD1 (Q94FY8)
